Organism: Homo sapiens
Source: CORUM
Cell line: HEK293 cells
Purification: two hybrid; coimmunoprecipitation
Reference: PMID 38834568

Subunits (2):
- ARNT (aryl hydrocarbon receptor nuclear translocator): Aryl hydrocarbon receptor nuclear translocator
- EPAS1 (endothelial PAS domain protein 1): Endothelial PAS domain-containing protein 1

Complex: ARNT-EPAS1 complex
It was shown that sphingosine d18:1 inhibits the transcriptional activity of EPAS1 (HIF-2alpha) in liver macrophages by suppressing the interaction of EPAS1 with ARNT.
Functions: regulation of DNA-templated transcription
